Dihydrotestosterone
Rattus, Comparative Toxicogenomics Database, MeSH D013196

Dihydrotestosterone results in decreased expression of mRNA:
- CORO1B, GAD2 (PMID 14967907)
